Tnfaip8: innate immunity interactions
Curated in InnateDB. Organism: Mus musculus.

Tnfaip8 interacts with Tal1 (physical association; Tnfaip8 dna). chromatin immunoprecipitation assay, hematopoietic progenitor cell, hematopoietic cell line, PMID 19346495